Oxidative phosphorylation in Elephas maximus (Indian elephant)

Class: Energy metabolism

Member: Cytochrome c oxidase subunit 1, gene MT-CO1, UniProt Q2I3H2, EC 7.1.1.9
  4 Fe(II)-[cytochrome c] + O2 + 8 H(+)(in) => 4 Fe(III)-[cytochrome c] + 2 H2O + 4 H(+)(out) [RHEA:11436]
  Cofactors: heme, Cu cation
  Location: Mitochondrion inner membrane; Multi-pass membrane protein
  Evidence for the pathway: by similarity
